Caption: Heterochromatin formation in Neurospora crassa. (A) An ∼500-kb region, including the centromere of LG III, is shown to illustrate the pathway leading to constitutive heterochromatin in Neurospora. During the sexual phase of the life cycle, the genome defense system RIP (repeat-induced point mutation) recognizes repeated DNA (e.g., transposons and other repeated DNA shown as black rectangles) and litters them with C:G-to-T:A mutations (). In vegetative cells, lysine 9 of histone H3 (H3K9) associated with G:C-poor DNA is methylated by DIM-5, generating H3K9me3 (orange track), which is bound by the HP1-DIM-2 complex (yellow track) and catalyzes DNA methylation (green track). Perturbation of any step in the pathway eliminates the downstream steps without significantly influencing earlier steps. (B) Key proteins required to form constitutive (left) or facultative (right) heterochromatin. Methylation of H3K9 by DIM-5 depends on all five members of the DCDC (DIM-5/-7/-9, CUL4/DDB1 complex) (). HP1 directly binds to H3K9me3 (cluster of three red hexagons labeled “Me”) and recruits the DNA methyltransferase DIM-2 (), resulting in a genome-wide correlation between H3K9me3 and DNA methylation (orange hexagons labeled “Me”) (). HP1 is also involved in the HCHC deacetylase silencing complex () and the DMM () complex, which limits spreading of constitutive heterochromatin. Methylation of H3K27 (cluster of three blue hexagons labeled “Me”) is carried out by the PRC2 complex consisting of SET-7, EED, SU(Z)12, and NPF ().
Paper: Loss of HP1 causes depletion of H3K27me3 from facultative heterochromatin and gain of H3K27me2 at constitutive heterochromatin. Kirsty Jamieson, et al. Genome Res. 2016 Jan;26(1):97-107. PMC4691754, F1
Pathway figure: Heterochromatin formation in Neurospora crassa
